A biochemical reaction

## Equation
L-Tryptophan + Phenylpyruvate <=> Indolepyruvate + L-Phenylalanine

## Compounds
* L-Tryptophan (C00078, C11H12N2O2)
* L-Phenylalanine (C00079, C9H11NO2)
* Phenylpyruvate (C00166, C9H8O3)
* Indolepyruvate (C00331, C11H9NO3)

## Substrate-product pairs
* L-Tryptophan / Indolepyruvate (RC00006)
* L-Phenylalanine / Phenylpyruvate (RC00006)

The reaction described above: L-tryptophan:phenylpyruvate aminotransferase
KEGG reaction R01376

## Enzymes
* tryptophan---phenylpyruvate transaminase (EC 2.6.1.28)

## Cross-references
* RHEA: 13744
